Curated chemical-gene interactions, Comparative Toxicogenomics Database (part 10 of 14)
Organism: Mus musculus

- [the compound binds to and results in increased activity of PPARA protein] which results in increased expression of NCK2 mRNA (PMID 19710929)
- [the compound binds to and results in increased activity of PPARA protein] which results in increased expression of NCOA5 mRNA (PMID 19710929)
- [the compound binds to and results in increased activity of PPARA protein] which results in increased expression of NCOR1 mRNA (PMID 19710929)
- the compound inhibits the reaction [PPARA protein binds to NCOR1 protein] (PMID 20123618)
- PPARA protein promotes the reaction [the compound results in decreased expression of NDST1 mRNA] (PMID 17950772)
- [the compound binds to and results in increased activity of PPARA protein] which results in decreased expression of NDUFA11 mRNA (PMID 19710929)
- [the compound binds to and results in increased activity of PPARA protein] which results in decreased expression of NDUFA2 mRNA (PMID 19710929)
- [the compound binds to and results in increased activity of PPARA protein] which results in decreased expression of NDUFV3 mRNA (PMID 19710929)
- [the compound co-treated with PPARA] results in increased expression of NEAT1 mRNA (PMID 20813756)
- [the compound co-treated with PPARA] results in decreased expression of NEB mRNA (PMID 20813756)
- [the compound binds to and results in increased activity of PPARA protein] which results in increased expression of NECAB2 mRNA (PMID 19710929)
- [the compound binds to and results in increased activity of PPARA protein] which results in increased expression of NECAP2 mRNA (PMID 19710929)
- [the compound binds to and results in increased activity of PPARA protein] which results in increased expression of NECTIN2 mRNA (PMID 19710929)
- [the compound binds to and results in increased activity of PPARA protein] which results in decreased expression of NEDD9 mRNA (PMID 19710929)
- [the compound binds to and results in increased activity of PPARA protein] which results in increased expression of NEK1 mRNA (PMID 19710929)
- PPARA protein promotes the reaction [the compound results in increased expression of NEK2 mRNA] (PMID 17950772)
- [the compound binds to and results in increased activity of PPARA protein] which results in decreased expression of NEK8 mRNA (PMID 19710929)
- [the compound binds to and results in increased activity of PPARA protein] which results in increased expression of NEU3 mRNA (PMID 19710929)
- PPARA protein promotes the reaction [the compound results in decreased expression of NEURL1A mRNA] (PMID 17950772)
- [the compound binds to and results in increased activity of PPARA protein] which results in increased expression of NEURL2 mRNA (PMID 19710929)
- PPARA protein affects the reaction [the compound results in increased expression of NEURL2 mRNA] (PMID 21318169)
- PPARA protein promotes the reaction [the compound results in decreased expression of NFAT5 mRNA] (PMID 17950772)
- [the compound co-treated with PPARA] results in decreased expression of NFATC2 mRNA (PMID 20813756)
- PPARA protein promotes the reaction [the compound results in decreased expression of NFIX mRNA] (PMID 20059764)
- NFKB1 protein affects the susceptibility to [the compound co-treated with Diethylnitrosamine] (PMID 16434500)
- [the compound binds to and results in increased activity of PPARA protein] which results in decreased expression of NFKB1 mRNA (PMID 19710929)
- the compound promotes the reaction [PPARA protein binds to NFKBIA promoter] (PMID 19438714)
- the compound promotes the reaction [PPARD protein binds to NFKBIA promoter] (PMID 19438714)
- the compound promotes the reaction [PPARG protein binds to NFKBIA promoter] (PMID 19438714)
- [the compound results in increased activity of PPARA protein] which results in increased expression of NFKBIA mRNA (PMID 19438714)
- [the compound results in increased activity of PPARD protein] which results in increased expression of NFKBIA mRNA (PMID 19438714)
- [the compound results in increased activity of PPARG protein] which results in increased expression of NFKBIA mRNA (PMID 19438714)
- PPARA protein promotes the reaction [the compound results in decreased expression of NFKBIA mRNA] (PMID 20059764)
- [the compound binds to and results in increased activity of PPARA protein] which results in decreased expression of NFKBIE mRNA (PMID 19710929)
- PPARA protein promotes the reaction [the compound results in increased expression of NFKBIE mRNA] (PMID 20059764)
- [the compound binds to and results in increased activity of PPARA protein] which results in decreased expression of NFXL1 mRNA (PMID 19710929)
- [the compound binds to and results in increased activity of PPARA protein] which results in decreased expression of NFYB mRNA (PMID 19710929)
- [the compound binds to and results in increased activity of PPARA protein] which results in decreased expression of NGEF mRNA (PMID 19710929)
- [the compound binds to and results in increased activity of PPARA protein] which results in decreased expression of NGF mRNA (PMID 19710929)
- [the compound co-treated with PPARA] results in decreased expression of NHERF1 mRNA (PMID 20813756)
- [the compound binds to and results in increased activity of PPARA protein] which results in increased expression of NID2 mRNA (PMID 19710929)
- PPARA protein promotes the reaction [the compound results in decreased expression of NINJ2 mRNA] (PMID 17950772)
- [the compound binds to and results in increased activity of PPARA protein] which results in decreased expression of NKTR mRNA (PMID 19710929)
- PPARA protein affects the reaction [the compound results in decreased expression of NKTR mRNA] (PMID 21318169)
- [the compound binds to and results in increased activity of PPARA protein] which results in increased expression of NLE1 mRNA (PMID 19710929)
- [the compound binds to and results in increased activity of PPARA protein] which results in decreased expression of NLGN1 mRNA (PMID 19710929)
- [the compound binds to and results in increased activity of PPARA protein] which results in increased expression of NLN mRNA (PMID 19710929)
- [the compound co-treated with PPARA] results in decreased expression of NLRP10 mRNA (PMID 20813756)
- [the compound binds to and results in increased activity of PPARA protein] which results in increased expression of NLRP12 mRNA (PMID 19710929)
- [the compound co-treated with PPARA] results in decreased expression of NLRP6 mRNA (PMID 20813756)
- [the compound binds to and results in increased activity of PPARA protein] which results in decreased expression of NLRP9B mRNA (PMID 19710929)
- [the compound binds to and results in increased activity of PPARA protein] which results in increased expression of NMB mRNA (PMID 19710929)
- PPARA protein affects the reaction [the compound results in increased expression of NMNAT1 mRNA] (PMID 21318169)
- [the compound binds to and results in increased activity of PPARA protein] which results in decreased expression of NMRAL1 mRNA (PMID 19710929)
- PPARA protein promotes the reaction [the compound results in increased expression of NMT2 mRNA] (PMID 17950772)
- PPARA protein promotes the reaction [the compound results in decreased expression of NNMT mRNA] (PMID 20059764)
- [the compound binds to and results in increased activity of PPARA protein] which results in increased expression of NNT mRNA (PMID 19710929)
- [the compound binds to and results in increased activity of PPARA protein] which results in increased expression of NOB1 mRNA (PMID 19710929)
- [the compound co-treated with PPARA] results in increased expression of NOL3 mRNA (PMID 20813756)
- [the compound binds to and results in increased activity of PPARA protein] which results in increased expression of NOP16 mRNA (PMID 19710929)
- benzyloxycarbonylleucyl-leucyl-leucine aldehyde inhibits the reaction [the compound inhibits the reaction [Lipopolysaccharides results in increased expression of NOS2 protein]] (PMID 17891158)
- lactacystin inhibits the reaction [the compound inhibits the reaction [Lipopolysaccharides results in increased expression of NOS2 protein]] (PMID 17891158)
- the compound inhibits the reaction [Lipopolysaccharides results in increased expression of NOS2 mRNA] (PMID 17891158, 21300114)
- the compound inhibits the reaction [Lipopolysaccharides results in increased expression of NOS2 protein] (PMID 17891158)
- [the compound co-treated with PPARA] results in decreased expression of NOX4 mRNA (PMID 20813756)
- [the compound binds to and results in increased activity of PPARA protein] which results in decreased expression of NPHP4 mRNA (PMID 19710929)
- [the compound co-treated with PPARA] results in decreased expression of NPSR1 mRNA (PMID 20813756)
- PPARA protein promotes the reaction [the compound results in increased expression of NQO1 mRNA] (PMID 17950772, 20059764)
- RXRA protein inhibits the reaction [the compound results in increased expression of NR0B2 mRNA] (PMID 19176532)
- PPARA gene mutant form inhibits the reaction [the compound results in increased expression of NR1H3 mRNA] (PMID 25949234)
- [the compound binds to and results in increased activity of PPARA protein] which results in increased expression of NR2C1 mRNA (PMID 19710929)
- PPARA protein promotes the reaction [the compound results in increased expression of NR2C1 mRNA] (PMID 20059764)
- [the compound binds to and results in increased activity of PPARA protein] which results in increased expression of NR2C2AP mRNA (PMID 19710929)
- [the compound binds to and results in increased activity of PPARA protein] which results in increased expression of NR2E3 mRNA (PMID 19710929)
- [the compound binds to and results in increased activity of PPARA protein] which results in increased expression of NR2F1 mRNA (PMID 19710929)
- [the compound binds to and results in increased activity of PPARA protein] which results in decreased expression of NR3C1 mRNA (PMID 19710929)
- PPARA protein affects the reaction [the compound results in decreased expression of NR3C1 mRNA] (PMID 16221962)
- [the compound binds to and results in increased activity of PPARA protein] which results in increased expression of NREP mRNA (PMID 19710929)
- [the compound co-treated with PPARA] results in decreased expression of NREP mRNA (PMID 20813756)
- PPARA protein promotes the reaction [the compound results in decreased expression of NRG1 mRNA] (PMID 17950772)
- [the compound binds to and results in increased activity of PPARA protein] which results in increased expression of NRG2 mRNA (PMID 19710929)
- PPARA protein promotes the reaction [the compound results in increased expression of NSDHL mRNA] (PMID 17950772)
- PPARA protein affects the reaction [the compound results in decreased expression of NSMCE2 mRNA] (PMID 21318169)
- [the compound binds to and results in increased activity of PPARA protein] which results in increased expression of NT5DC2 mRNA (PMID 19710929)
- [the compound co-treated with PPARA] results in increased expression of NT5E mRNA (PMID 20813756)
- [the compound binds to and results in increased activity of PPARA protein] which results in decreased expression of NTHL1 mRNA (PMID 19710929)
- [the compound binds to and results in increased activity of PPARA protein] which results in decreased expression of NUAK2 mRNA (PMID 19710929)
- PPARA protein promotes the reaction [the compound results in increased expression of NUDT12 mRNA] (PMID 17950772)
- [the compound binds to and results in increased activity of PPARA protein] which results in increased expression of NUDT19 mRNA (PMID 19710929)
- [the compound binds to and results in increased activity of PPARA protein] which results in decreased expression of NUDT22 mRNA (PMID 19710929)
- [the compound binds to and results in increased activity of PPARA protein] which results in increased expression of NUDT7 mRNA (PMID 19710929)
- [the compound co-treated with PPARA] results in decreased expression of NUDT7 mRNA (PMID 20813756)
- PPARA protein promotes the reaction [the compound results in increased expression of NUF2 mRNA] (PMID 17950772)
- [the compound binds to and results in increased activity of PPARA protein] which results in decreased expression of NUMBL mRNA (PMID 19710929)
- [the compound binds to and results in increased activity of PPARA protein] which results in increased expression of NUP210 mRNA (PMID 19710929)
- [the compound binds to and results in increased activity of PPARA protein] which results in decreased expression of NUPR1 mRNA (PMID 19710929)
- [the compound binds to and results in increased activity of PPARA protein] which results in increased expression of NUSAP1 mRNA (PMID 19710929)
- PPARA protein promotes the reaction [the compound results in increased expression of NUSAP1 mRNA] (PMID 17950772)
- [the compound binds to and results in increased activity of PPARA protein] which results in decreased expression of OAZ3 mRNA (PMID 19710929)
- [the compound binds to and results in increased activity of PPARA protein] which results in increased expression of OAZ3 mRNA (PMID 19710929)
- [the compound binds to and results in increased activity of PPARA protein] which results in increased expression of OBP2A mRNA (PMID 19710929)
- [the compound binds to and results in increased activity of PPARA protein] which results in increased expression of OFD1 mRNA (PMID 19710929)
- [the compound binds to and results in increased activity of PPARA protein] which results in decreased expression of OLFM3 mRNA (PMID 19710929)
- [the compound co-treated with PPARA] results in decreased expression of OLFML1 mRNA (PMID 20813756)
- PPARA protein promotes the reaction [the compound results in decreased expression of OLFR242 mRNA] (PMID 17950772)
- PPARA protein inhibits the reaction [the compound results in decreased expression of OLIG1 mRNA] (PMID 17950772)
- [the compound binds to and results in increased activity of PPARA protein] which results in decreased expression of OMD mRNA (PMID 19710929)
- [the compound binds to and results in increased activity of PPARA protein] which results in increased expression of ONECUT1 mRNA (PMID 19710929)
- [the compound binds to and results in increased activity of PPARA protein] which results in increased expression of ONECUT2 mRNA (PMID 19710929)
- [the compound binds to and results in increased activity of PPARA protein] which results in increased expression of OPLAH mRNA (PMID 19710929)
- PPARA protein promotes the reaction [the compound results in decreased expression of OPLAH mRNA] (PMID 19850644)
- [the compound binds to and results in increased activity of PPARA protein] which results in increased expression of OPTN mRNA (PMID 19710929)
- PPARA protein promotes the reaction [the compound results in decreased expression of OR10AG53 mRNA] (PMID 17950772)
- PPARA protein promotes the reaction [the compound results in decreased expression of OR10AL6 mRNA] (PMID 17950772)
- PPARA protein promotes the reaction [the compound results in decreased expression of OR13A18 mRNA] (PMID 17950772)
- PPARA protein promotes the reaction [the compound results in decreased expression of OR13C7C mRNA] (PMID 17950772)
- PPARA protein promotes the reaction [the compound results in decreased expression of OR2A12 mRNA] (PMID 17950772)
- PPARA protein promotes the reaction [the compound results in decreased expression of OR2A20 mRNA] (PMID 17950772)
- PPARA protein promotes the reaction [the compound results in decreased expression of OR2A57 mRNA] (PMID 17950772)
- PPARA protein promotes the reaction [the compound results in decreased expression of OR2D2 mRNA] (PMID 17950772)
- [the compound binds to and results in increased activity of PPARA protein] which results in decreased expression of OR51B17 mRNA (PMID 19710929)
- [the compound binds to and results in increased activity of PPARA protein] which results in decreased expression of OR52A5 mRNA (PMID 19710929)
- PPARA protein promotes the reaction [the compound results in decreased expression of OR52H2 mRNA] (PMID 17950772)
- PPARA protein promotes the reaction [the compound results in decreased expression of OR5AS1 mRNA] (PMID 17950772)
- PPARA protein promotes the reaction [the compound results in decreased expression of OR5V1 mRNA] (PMID 17950772)
- PPARA protein promotes the reaction [the compound results in decreased expression of OR6C210 mRNA] (PMID 17950772)
- PPARA protein promotes the reaction [the compound results in decreased expression of OR6C214 mRNA] (PMID 17950772)
- PPARA protein promotes the reaction [the compound results in decreased expression of OR6Z7 mRNA] (PMID 17950772)
- PPARA protein promotes the reaction [the compound results in decreased expression of OR8B1B mRNA] (PMID 17950772)
- PPARA protein promotes the reaction [the compound results in decreased expression of OR8B50 mRNA] (PMID 17950772)
- PPARA protein promotes the reaction [the compound results in decreased expression of OR8C17 mRNA] (PMID 17950772)
- PPARA protein promotes the reaction [the compound results in decreased expression of OR8G21 mRNA] (PMID 17950772)
- PPARA protein promotes the reaction [the compound results in decreased expression of OR8H7 mRNA] (PMID 17950772)
- [the compound co-treated with PPARA] results in decreased expression of OR8K25 mRNA (PMID 20813756)
- PPARA protein promotes the reaction [the compound results in decreased expression of OR8U8 mRNA] (PMID 17950772)
- PPARA protein promotes the reaction [the compound results in decreased expression of OR9G19 mRNA] (PMID 17950772)
- PPARA protein promotes the reaction [the compound results in decreased expression of OR9G4 mRNA] (PMID 17950772)
- [the compound binds to and results in increased activity of PPARA protein] which results in increased expression of ORAI3 mRNA (PMID 19710929)
- PPARA protein promotes the reaction [the compound results in increased expression of ORC3 mRNA] (PMID 17950772)
- PPARA protein promotes the reaction [the compound results in increased expression of ORC6 mRNA] (PMID 17950772)
- [the compound co-treated with PPARA] results in decreased expression of ORM1 mRNA (PMID 20813756)
- PPARA protein promotes the reaction [the compound results in decreased expression of ORM1 mRNA] (PMID 20059764)
- PPARA protein affects the reaction [the compound results in decreased expression of ORM2 mRNA] (PMID 17321000)
- PPARA protein promotes the reaction [the compound results in decreased expression of ORM2 mRNA] (PMID 18467677, 20059764)
- PPARA protein affects the reaction [the compound results in decreased expression of ORM3 mRNA] (PMID 17321000)
- PPARA protein promotes the reaction [the compound results in decreased expression of ORM3 mRNA] (PMID 20059764)
- PPARA protein promotes the reaction [the compound results in decreased expression of ORMDL3 mRNA] (PMID 19850644)
- [the compound binds to and results in increased activity of PPARA protein] which results in decreased expression of OSBPL1A mRNA (PMID 19710929)
- PPARA protein promotes the reaction [the compound results in increased expression of OSBPL3 mRNA] (PMID 17950772)
- [the compound co-treated with PPARA] results in decreased expression of OSGIN1 mRNA (PMID 20813756)
- [the compound binds to and results in increased activity of PPARA protein] which results in increased expression of OSGIN2 mRNA (PMID 19710929)
- [the compound binds to and results in increased activity of PPARA protein] which results in decreased expression of OSMR mRNA (PMID 19710929)
- [the compound co-treated with PPARA] results in decreased expression of OTC mRNA (PMID 20813756)
- PPARA protein promotes the reaction [the compound results in decreased expression of OTC mRNA] (PMID 20059764)
- [the compound binds to and results in increased activity of PPARA protein] which results in decreased expression of OXCT1 mRNA (PMID 19710929)
- [the compound binds to and results in increased activity of PPARA protein] which results in decreased expression of P2RY10 mRNA (PMID 19710929)
- [the compound binds to and results in increased activity of PPARA protein] which results in decreased expression of P2RY14 mRNA (PMID 19710929)
- [the compound co-treated with PPARA] results in increased expression of P2RY14 mRNA (PMID 20813756)
- [the compound binds to and results in increased activity of PPARA protein] which results in increased expression of PACSIN1 mRNA (PMID 19710929)
- [the compound binds to and results in increased activity of PPARA protein] which results in increased expression of PACSIN3 mRNA (PMID 19710929)
- PPARA protein promotes the reaction [the compound results in increased expression of PAFAH1B2 mRNA] (PMID 17950772)
- [the compound co-treated with PPARA] results in decreased expression of PAH mRNA (PMID 20813756)
- [the compound co-treated with PPARA] results in increased expression of PALB2 mRNA (PMID 20813756)
- [the compound binds to and results in increased activity of PPARA protein] which results in increased expression of PALMD mRNA (PMID 19710929)
- [the compound co-treated with PPARA] results in increased expression of PAPLN mRNA (PMID 20813756)
- [the compound binds to and results in increased activity of PPARA protein] which results in decreased expression of PAPOLG mRNA (PMID 19710929)
- [the compound binds to and results in increased activity of PPARA protein] which results in increased expression of PAQR7 mRNA (PMID 19710929)
- [the compound binds to and results in increased activity of PPARA protein] which results in increased expression of PAQR9 mRNA (PMID 19710929)
- [the compound co-treated with PPARA] results in decreased expression of PARP14 mRNA (PMID 20813756)
- [the compound binds to and results in increased activity of PPARA protein] which results in increased expression of PBLD mRNA (PMID 19710929)
- PPARA protein promotes the reaction [the compound results in increased expression of PBX1 mRNA] (PMID 17950772)
- [the compound binds to and results in increased activity of PPARA protein] which results in decreased expression of PBX3 mRNA (PMID 19710929)
- [the compound binds to and results in increased activity of PPARA protein] which results in decreased expression of PCBD2 mRNA (PMID 19710929)
- [the compound binds to and results in increased activity of PPARA protein] which results in increased expression of PCDH1 mRNA (PMID 19710929)
- [the compound binds to and results in increased activity of PPARA protein] which results in decreased expression of PCDH20 mRNA (PMID 19710929)
- [the compound binds to and results in increased activity of PPARA protein] which results in decreased expression of PCDHB3 mRNA (PMID 19710929)
- [the compound binds to and results in increased activity of PPARA protein] which results in increased expression of PCED1B mRNA (PMID 19710929)
- [the compound binds to and results in increased activity of PPARA protein] which results in increased expression of PCGF5 mRNA (PMID 19710929)
- [the compound binds to and results in increased activity of PPARA protein] which results in decreased expression of PCMTD1 mRNA (PMID 19710929)
- the compound deficiency inhibits the reaction [the compound results in increased expression of PCNA protein] (PMID 38734220)
- RXRA protein promotes the reaction [the compound results in increased expression of PCNA protein] (PMID 19176532)
- PPARA protein promotes the reaction [the compound results in decreased expression of PCTP mRNA] (PMID 19850644)
- PPARA protein promotes the reaction [the compound results in increased expression of PCTP mRNA] (PMID 20059764)
- [the compound binds to and results in increased activity of PPARA protein] which results in decreased expression of PCX mRNA (PMID 19710929)
- [the compound binds to and results in increased activity of PPARA protein] which results in increased expression of PCYT1B mRNA (PMID 19710929)
- [the compound binds to and results in increased activity of PPARA protein] which results in decreased expression of PDCD7 mRNA (PMID 19710929)
- PPARA protein promotes the reaction [the compound results in decreased expression of PDE6D mRNA] (PMID 20059764)
- [the compound binds to and results in increased activity of PPARA protein] which results in decreased expression of PDIA5 mRNA (PMID 19710929)
- PPARA protein affects the reaction [the compound results in decreased expression of PDIA5 mRNA] (PMID 21318169)
- [the compound binds to and results in increased activity of PPARA protein] which results in decreased expression of PDIA6 mRNA (PMID 19710929)
- [the compound co-treated with PPARA] results in decreased expression of PDILT mRNA (PMID 20813756)
- [the compound binds to and results in increased activity of PPARA protein] which results in increased expression of PDK1 mRNA (PMID 19710929)
- [the compound binds to and results in increased activity of PPARA protein] which results in increased expression of PDK4 mRNA (PMID 19710929)
- PPARA gene mutant form inhibits the reaction [the compound results in increased expression of PDK4 mRNA] (PMID 25689681)
- PPARA protein promotes the reaction [the compound results in increased expression of PDK4 mRNA] (PMID 17950772, 18467677, 20059764)
- [the compound binds to and results in increased activity of PPARA protein] which results in increased expression of PDS5A mRNA (PMID 19710929)
- [the compound binds to and results in increased activity of PPARA protein] which results in increased expression of PDSS1 mRNA (PMID 19710929)
- PPARA protein promotes the reaction [the compound results in increased expression of PDSS1 mRNA] (PMID 17950772)
- [the compound binds to and results in increased activity of PPARA protein] which results in increased expression of PDXP mRNA (PMID 19710929)
- [the compound binds to and results in increased activity of PPARA protein] which results in increased expression of PDZRN3 mRNA (PMID 19710929)
- [the compound binds to and results in increased activity of PPARA protein] which results in increased expression of PEG3 mRNA (PMID 19710929)
- [the compound co-treated with PPARA] results in increased expression of PEG3 mRNA (PMID 20813756)
- PPARA protein promotes the reaction [the compound results in increased expression of PEG3 mRNA] (PMID 20059764)
- [the compound co-treated with PPARA] results in decreased expression of PER2 mRNA (PMID 20813756)
- [the compound binds to and results in increased activity of PPARA protein] which results in increased expression of PEX1 mRNA (PMID 19710929)
- PPARA protein promotes the reaction [the compound results in increased expression of PEX11A mRNA] (PMID 20059764)
- [the compound binds to and results in increased activity of PPARA protein] which results in increased expression of PEX12 mRNA (PMID 19710929)
- [the compound binds to and results in increased activity of PPARA protein] which results in increased expression of PEX14 mRNA (PMID 19710929)
- [the compound binds to and results in increased activity of PPARA protein] which results in increased expression of PEX16 mRNA (PMID 19710929)
- PPARA protein affects the reaction [the compound results in decreased expression of PFDN6 mRNA] (PMID 21318169)
- [the compound binds to and results in increased activity of PPARA protein] which results in decreased expression of PFKFB1 mRNA (PMID 19710929)
- [the compound binds to and results in increased activity of PPARA protein] which results in decreased expression of PFKFB2 mRNA (PMID 19710929)
- [the compound binds to and results in increased activity of PPARA protein] which results in increased expression of PGAP3 mRNA (PMID 19710929)
- [the compound binds to and results in increased activity of PPARA protein] which results in decreased expression of PGLYRP2 mRNA (PMID 19710929)
- PPARA protein promotes the reaction [the compound results in decreased expression of PGLYRP2 mRNA] (PMID 17950772)
- [the compound binds to and results in increased activity of PPARA protein] which results in decreased expression of PGM3 mRNA (PMID 19710929)
- PPARA protein promotes the reaction [the compound results in increased expression of PHB1 mRNA] (PMID 20059764)
- [the compound binds to and results in increased activity of PPARA protein] which results in increased expression of PHC2 mRNA (PMID 19710929)
- [the compound binds to and results in increased activity of PPARA protein] which results in decreased expression of PHF20L1 mRNA (PMID 19710929)
- [the compound binds to and results in increased activity of PPARA protein] which results in increased expression of PHF7 mRNA (PMID 19710929)
- [the compound co-treated with PPARA] results in increased expression of PHOSPHO1 mRNA (PMID 20813756)
- [the compound binds to and results in increased activity of PPARA protein] which results in increased expression of PHOX2A mRNA (PMID 19710929)
- PPARA protein affects the reaction [the compound results in decreased expression of PIAS1 mRNA] (PMID 21318169)
- PPARA protein affects the reaction [the compound results in decreased expression of PIAS2 mRNA] (PMID 21318169)
- [the compound binds to and results in increased activity of PPARA protein] which results in decreased expression of PID1 mRNA (PMID 19710929)
- [the compound binds to and results in increased activity of PPARA protein] which results in increased expression of PIGO mRNA (PMID 19710929)
- [the compound co-treated with PPARA] results in decreased expression of PIGR mRNA (PMID 20813756)
- PPARA protein promotes the reaction [the compound results in decreased expression of PIGR mRNA] (PMID 20059764)
- [the compound binds to and results in increased activity of PPARA protein] which results in decreased expression of PIGYL mRNA (PMID 19710929)
- [the compound co-treated with PPARA] results in decreased expression of PIK3R5 mRNA (PMID 20813756)
- [the compound co-treated with PPARA] results in decreased expression of PILRB1 mRNA (PMID 20813756)
- [the compound binds to and results in increased activity of PPARA protein] which results in increased expression of PIM3 mRNA (PMID 19710929)

Compound: pirinixic acid (MeSH C006253)
